# C0-C6a:*-*:O0+O0-O6a+O6a
KEGG reaction class RC02796 (atom-type changes at the reaction centre, the different atoms and the matched atoms)

Substrate-product pairs
CO2 / Formate

Reactions
Formate + Quinone <=> CO2 + Hydroquinone (R09494)
Formate + NADP+ <=> CO2 + NADPH + H+ (R00134)
CO2 + Hydrogen <=> Formate (R12754)
Formate + Coenzyme F420 <=> CO2 + Reduced coenzyme F420 (R10797)
Formate + 2 Ferricytochrome b1 <=> CO2 + 2 Ferrocytochrome b1 + 2 H+ (R03146)
Formate + 2 Ferricytochrome c-553 <=> CO2 + 2 Ferrocytochrome c-553 + H+ (R03215)
Formate + Oxidized hydrogenase <=> CO2 + Reduced hydrogenase (R09481)
Formate + NAD+ <=> H+ + CO2 + NADH (R00519)
2 Formate + NAD+ + 2 Oxidized ferredoxin <=> 2 CO2 + NADH + H+ + 2 Reduced ferredoxin (R11818)
Formate <=> CO2 (R09094)

Pathways
Glyoxylate and dicarboxylate metabolism (rn00630)
Methane metabolism (rn00680)
Other carbon fixation pathways (rn00720)
Metabolic pathways (rn01100)
Microbial metabolism in diverse environments (rn01120)
Carbon metabolism (rn01200)

Orthologs
formate dehydrogenase [EC:1.17.1.9] (K00122)
formate dehydrogenase major subunit [EC:1.17.1.9] (K00123)
formate dehydrogenase iron-sulfur subunit (K00124)
formate dehydrogenase subunit delta [EC:1.17.1.9] (K00126)
formate dehydrogenase subunit gamma (K00127)
formate dehydrogenase (NADP+) alpha subunit [EC:1.17.1.10] (K05299)
formate dehydrogenase (NADP+) beta subunit [EC:1.17.1.10] (K15022)
formate dehydrogenase (hydrogenase) / hydrogen-dependent carbon dioxide reductase [EC:1.17.98.4 1.17.98.5] (K22015)
formate dehydrogenase beta subunit [EC:1.17.1.9] (K22515)
iron hydrogenase HydA2 [EC:1.12.7.-] (K25123)
FeS-containing electron transfer protein (K25124)
